A biochemical reaction

## Equation
(R)-Reticuline + [Reduced NADPH---hemoprotein reductase] + Oxygen <=> Salutaridine + [Oxidized NADPH---hemoprotein reductase] + 2 H2O

## Compounds
* H2O (C00001, H2O)
* Oxygen (C00007, O2)
* [Reduced NADPH---hemoprotein reductase] (C03024)
* [Oxidized NADPH---hemoprotein reductase] (C03161)
* (R)-Reticuline (C05178, C19H23NO4)
* Salutaridine (C05179, C19H21NO4)

## Substrate-product pairs
* (R)-Reticuline / Salutaridine (RC02285)

## Pathways
* Isoquinoline alkaloid biosynthesis (map00950)
* Metabolic pathways (map01100)
* Biosynthesis of secondary metabolites (map01110)

## Modules
* Morphine biosynthesis, (S)-reticuline => morphine (M00944)

The reaction described above: (R)-reticuline,[reduced NADPH---hemoprotein reductase]:oxygen oxidoreductase (C-C phenol-coupling)
KEGG reaction R04696

## Enzymes
* 1.14.21.5 Transferred to (EC 1.14.19.67)

## Orthologs
* salutaridine synthase (CYP719B1, K13391)

## Cross-references
* RHEA: 17716
